# (Glc)2 (GlcA)1 (LRha)3 (*)2
KEGG glycan G12815

## Properties
* Composition: (Glc)2 (GlcA)1 (LRha)3 (*)2

## Cross-references
* GlyTouCan: G84155KX
* JCGGDB: JCGG-STR026560

## References
* Rinaudo M. Role of substituents on the properties of some polysaccharides. Biomacromolecules 5:1155-65 (2004) PMID:15244425
